Drug: Probenecid and colchicine
KEGG drug D11574
Also called: Col-probenecid (TN)

Properties
- Component: Colchicine, Probenecid

Efficacy
- Gout suppressant

Diseases
- Gout

Classification
- USP drug classification > Antigout Agents > Probenecid/ Colchicine

Comment
- Product: D11574<US>

Cross-references
- CAS: 8055-45-6
- PubChem: 384585549
- » Japanese version   » Back
